Pathway figure: Reaction mechanism of TS‐1/H2O2/NH3 system: a) Imine route
Paper: A Review on Understanding and Strengthening of Active Species in Titanium Silicalite‐1 (TS‐1) Catalysts. Yan Xue, et al. Adv Sci (Weinh). 2025 Dec;12(47). PMC12713073, F5

Caption: Reaction mechanism of TS‐1/H2O2/NH3 system: a) Imine route. b) Hydroxylamine route. c) Proposed reaction mechanism of cyclohexanone oxime formation. d) Adsorption of L(NH3 or H2O) on TS‐1 and the formation of hexa‐coordinated Ti L2(OSi)4. e) Possible reaction pathways of cyclohexanone oxidation pathway
